7,12-Dimethylbenz[a]anthracene + Oxygen + NADPH + H+ <=> 7,12-Dimethylbenz[a]anthracene 5,6-oxide + H2O + NADP+
KEGG reaction R09442

Equation
7,12-Dimethylbenz[a]anthracene + Oxygen + NADPH + H+ <=> 7,12-Dimethylbenz[a]anthracene 5,6-oxide + H2O + NADP+

Compounds
  H2O (C00001, H2O)
  NADPH (C00005, C21H30N7O17P3)
  NADP+ (C00006, C21H29N7O17P3)
  Oxygen (C00007, O2)
  H+ (C00080, H)
  7,12-Dimethylbenz[a]anthracene (C19488, C20H16)
  7,12-Dimethylbenz[a]anthracene 5,6-oxide (C19604, C20H16O)

Substrate-product pairs
  NADPH / NADP+ (RC00001)
  7,12-Dimethylbenz[a]anthracene / 7,12-Dimethylbenz[a]anthracene 5,6-oxide (RC01444)

Pathways
  Metabolism of xenobiotics by cytochrome P450 (map00980)

Enzymes
  unspecific monooxygenase (EC 1.14.14.1)

Orthologs
  cytochrome P450 family 1 subfamily A1 (CYP1A1, K07408): human CYP1A1
  cytochrome P450 family 1 subfamily B1 (CYP1B1, K07410): human CYP1B1

Comment
  CYP1A1, CYP1B1
